MNXR104963: Thiosulfate Reductase

Reaction: thiosulfate (MNXM1094289) + 2 glutathione (MNXM490899) = hydrogen sulfide (MNXM1366460) + glutathione disulfide (MNXM1371191) + 2 H(+) (MNXM1) + sulfite (MNXM726339)
Mass and charge balanced.
Compounds:
- thiosulfate (MNXM1094289; chebi:33542), HO3S2, charge -1, SMILES [H]SS(=O)(=O)[O-]
- glutathione (MNXM490899; chebi:57925), C10H16N3O6S, charge -1, SMILES [NH3+][C@@H](CCC(=O)N[C@@H](CS)C(=O)NCC(=O)[O-])C(=O)[O-]
- hydrogen sulfide (MNXM1366460; chebi:29919), HS, charge -1, SMILES [H][S-]
- glutathione disulfide (MNXM1371191; chebi:58297), C20H30N6O12S2, charge -2, SMILES [NH3+][C@@H](CCC(=O)N[C@@H](CSSC[C@H](NC(=O)CC[C@H]([NH3+])C(=O)[O-])C(=O)NCC(=O)[O-])C(=O)NCC(=O)[O-])C(=O)[O-]
- H(+) (MNXM1; mnx:PROTON), H, charge 1, SMILES [H+]
- sulfite (MNXM726339; chebi:17359), O3S, charge -2, SMILES O=S([O-])[O-]
EC numbers: 2.8.1.3 (thiosulfate--thiol sulfurtransferase)

The same reaction in each source database:
- BiGG TSULR3e (Thiosulfate Reductase): Oxidized glutathione + Hydrogen sulfide + Sulfite = 2 Reduced glutathione + Thiosulfate
- KEGG R01875 (thiosulfate:thiol sulfurtransferase): Thiosulfate + 2 Glutathione + H+ <=> Sulfite + Glutathione disulfide + Hydrogen sulfide
- MetaCyc THIOSULFATE--THIOL-SULFURTRANSFERASE-RXN: thiosulfate + 2 glutathione <=> H+ + sulfite + hydrogen sulfide + glutathione disulfide
- Rhea 14505: thiosulfate + 2 glutathione = glutathione disulfide + hydrogen sulfide + sulfite + 2 H(+)
- ModelSEED rxn06060 (Thiosulfate:thiol sulfurtransferase; R01875; glutathione-dependent thiosulfate reductase; sulfane reductase; sulfane sulfurtransferase; thiosulfate-thiol sulfurtransferase; thiosulfate:thiol sulfurtransferase): 2 GSH + H2S2O3 = H+ + Sulfite + Oxidized glutathione + H2S
- VMH TSULST: 2 Reduced glutathione + thiosulfate(2-) => Hydrogen sulfide + Sulfite + Oxidized glutathione
